The YedZ (YedZ) Family (TC 5.B.7)
=================================

Transporter Classification Database family. Class 5: Transmembrane Electron Carriers; subclass 5.B: Transmembrane 1-electron transfer carriers. 4 transport systems.

5.B.7.1.1  Probable sulfoxide reductase heme-binding flavocytochrome subunit, YedZ of 211 aas and 6 TMSs (von Rozycki et al. 2004). Is involved in electron transfer between its heme and the molybdenum cofactor of the reductase catalytic subunit YedY (P76342) and serves as the anchor for YedY (Brokx et al. 2005). YedY can catalyze the reduction of a variety of substrates like dimethyl sulfoxide, trimethylamine N-oxide, phenylmethyl sulfoxide and L-methionine sulfoxide (Loschi et al. 2004).
  Example: YedZ of E. coli [Bacteria]
  Substrates: electron
  Protein: msrQ (Q8XB73) - Protein-methionine-sulfoxide reductase heme-binding subunit MsrQ - Escherichia coli O157:H7 - 6 TMS - Cell inner membrane / Multi-pass membrane protein
  PMIDs: 11206551, 11258796
  Pfam: PF01794

5.B.7.2.1  Hypothetical protein of 202 aas and 6 TMSs. Very similar to a protein annotated as a sulfite oxidase subunit, YedZ, of Gloeobacter kilaueensis (YP_00871156).
  Example: HP of Gloeobacter violaceus [Cyanobacteria]
  Substrates: electron
  Protein: Q7NNK2 - Gll0409 protein - Gloeobacter violaceus (strain PCC 7421) - 6 TMS

5.B.7.3.1  Uncharacterized protein of 194 aas and 6 TMSs.
  Example: UP of Simkania negevensis [Chlamydiae]
  Protein: F8L6Z5 - Uncharacterized protein - Simkania negevensis (strain ATCC VR-1471 / Z) - 6 TMS

5.B.7.4.1  Uncharacterized protein of 233 aas and 6 TMSs.
  Example: UP of Streptomyces bingchenggensis [Actinobacteria]
  Protein: D7C9K8 - Uncharacterized protein - Streptomyces bingchenggensis (strain BCW-1) - 6 TMS